MNXR170829: reaction in the MetaNetX namespace

Reaction: diphosphate + (6E)-nerolidol = (2E,6E)-farnesyl diphosphate + H2O
Mass and charge balanced.
Compounds:
- diphosphate (MNXM11; chebi:33019), HO7P2, charge -3, SMILES [H]OP(=O)([O-])OP(=O)([O-])[O-]
- (6E)-nerolidol (MNXM746378; chebi:141283), C15H26O, charge 0, SMILES C=CC(C)(O)CC/C=C(\C)CCC=C(C)C
- (2E,6E)-farnesyl diphosphate (MNXM1363833; chebi:175763), C15H25O7P2, charge -3, SMILES CC(C)=CCC/C(C)=C/CC/C(C)=C/COP(=O)([O-])OP(=O)([O-])[O-]
- H2O (WATER; mnx:WATER), H2O, charge 0, SMILES [H]O[H]

The same reaction in each source database:
- Rhea 56984: (2E,6E)-farnesyl diphosphate + H2O = (6E)-nerolidol + diphosphate
